A KEGG ortholog group

## Functional classification
* KEGG Orthology (KO) > Not Included in Pathway or Brite > Unclassified: metabolism > Cofactor metabolism

Name of this ortholog: cobalamin reductase
KEGG ortholog K27271
Symbol: pduS

## Cross-references
* COG: COG4656

## References
* Sampson EM et al. Biochemical evidence that the pduS gene encodes a bifunctional cobalamin reductase. Microbiology (Reading) 151:1169-1177 (2005) doi:10.1099/mic.0.27755-0
* Bobik TA et al. The propanediol utilization (pdu) operon of Salmonella enterica serovar Typhimurium LT2 includes genes necessary for formation of polyhedral organelles involved in coenzyme B(12)-dependent 1, 2-propanediol degradation. J Bacteriol 181:5967-75 (1999) doi:10.1128/JB.181.19.5967-5975.1999
